3-O-Phospho-alpha-D-Man-(1->2)-alpha-D-Man-(1->2)-[alpha-D-Man-(1->3)-alpha-D-Man-(1->3)-alpha-D-Man-(1->2)-alpha-D-Man-(1->2)]n-alpha-D-Man-(1->3)-alpha-D-Man-(1->3)-alpha-D-Man-(1->3)-alpha-D-GlcNAc-diphospho-ditrans,octacis-undecaprenol
KEGG compound C20762

Properties:
  Formula: C93H156NO40P3(C24H40O20)n

Reactions:
  ATP + alpha-D-Man-(1->2)-alpha-D-Man-(1->2)-[alpha-D-Man-(1->3)-alpha-D-Man-(1->3)-alpha-D-Man-(1->2)-alpha-D-Man-(1->2)]n-alpha-D-Man-(1->3)-alpha-D-Man-(1->3)-alpha-D-Man-(1->3)-alpha-D-GlcNAc-diphospho-ditrans,octacis-undecaprenol <=> ADP + 3-O-Phospho-alpha-D-Man-(1->2)-alpha-D-Man-(1->2)-[alpha-D-Man-(1->3)-alpha-D-Man-(1->3)-alpha-D-Man-(1->2)-alpha-D-Man-(1->2)]n-alpha-D-Man-(1->3)-alpha-D-Man-(1->3)-alpha-D-Man-(1->3)-alpha-D-GlcNAc-diphospho-ditrans,octacis-undecaprenol (R10657, EC 2.7.1.181)
  S-Adenosyl-L-methionine + 3-O-Phospho-alpha-D-Man-(1->2)-alpha-D-Man-(1->2)-[alpha-D-Man-(1->3)-alpha-D-Man-(1->3)-alpha-D-Man-(1->2)-alpha-D-Man-(1->2)]n-alpha-D-Man-(1->3)-alpha-D-Man-(1->3)-alpha-D-Man-(1->3)-alpha-D-GlcNAc-diphospho-ditrans,octacis-undecaprenol <=> S-Adenosyl-L-homocysteine + 3-O-Methylphospho-alpha-D-Man-(1->2)-alpha-D-Man-(1->2)-[alpha-D-Man-(1->3)-alpha-D-Man-(1->3)-alpha-D-Man-(1->2)-alpha-D-Man-(1->2)]n-alpha-D-Man-(1->3)-alpha-D-Man-(1->3)-alpha-D-Man-(1->3)-alpha-D-GlcNAc-diphospho-ditrans,octacis-undecaprenol (R10658, EC 2.1.1.294)

Classification:
  Lipids > PR  Prenol lipids > PR03 Polyprenols > PR0303 Bactoprenol diphosphates

Cross-references:
  PubChem: 254741230
